MNXR152368: alkylglycerol monooxygenase

Reaction: (4aS,6R)-4a-hydroxy-L-erythro-5,6,7,8-tetrahydrobiopterin (MNXM31340) + a 1-(1-hydroxyalkyl)-sn-glycerol (MNXM5414) = (6R)-5,6,7,8-tetrahydrobiopterin (MNXM725468) + 1-O-(1,2-saturated-alkyl)-sn-glycerol (MNXM728900) + O2 (MNXM735438)
Not balanced or not checked.
Compounds:
- (4aS,6R)-4a-hydroxy-L-erythro-5,6,7,8-tetrahydrobiopterin (MNXM31340; chebi:15642), C9H15N5O4, charge 0, SMILES C[C@H](O)[C@H](O)[C@H]1CNC2=NC(N)=NC(=O)[C@]2(O)N1
- a 1-(1-hydroxyalkyl)-sn-glycerol (MNXM5414; chebi:73418), C4H9O4*, charge 0, SMILES [*]C(O)OC[C@@H](O)CO
- (6R)-5,6,7,8-tetrahydrobiopterin (MNXM725468; chebi:136570), C9H15N5O3, charge 0, SMILES CC(O)C(O)[C@H]1CNC2=C(N1)C(=O)NC(N)=N2
- 1-O-(1,2-saturated-alkyl)-sn-glycerol (MNXM728900; chebi:83957), C4H9O3*, charge 0, SMILES [*]COC[C@@H](O)CO
- O2 (MNXM735438; chebi:15379), O2, charge 0, SMILES O=O
EC numbers: 1.14.16.5 (alkylglycerol monooxygenase)

The same reaction in each source database:
- MetaCyc GLYCERYL-ETHER-MONOOXYGENASE-RXN: 1-O-alkyl-sn-glycerol + 5,6,7,8-tetrahydrobiopterin + dioxygen => 1-(1-hydroxyalkyl)-sn-glycerol + a 4a-hydroxytetrahydrobiopterin
